Automatic matches of the figure's words to Homo sapiens gene names (unchecked): GDF11, MAST1, ATM, BRCA2, BRCA1, WEE1, TPX2, ATR, PARP1, YAP1, SMAD2
Automatic matches of the figure's words to Mus musculus gene names (unchecked): Gdf11, Mast1, Atm, Brca2, Brca1, Wee1, Tpx2, Atr, Parp1, Yap1, Smad2, Od

Caption: Overview of the recent mechanisms of resistance identified in lung adenocarcinoma. Briefly, mechanism of resistance work to increase repair of DNA damage and or prevent the triggering of cell death through inhibition of apoptotic signaling. Black solid arrows indicated activation. Red arrows indicate inhibition. Solid and dashed lines indicate direct and indirect mechanisms. Blue and orange stars indicate that loss (e.g., by RNAi, CRISPR, or chemical inhibition) confers sensitivity and resistance to cisplatin, respectively. Blue block arrow indicates potential therapeutic cisplatin synergistic treatment options. CISP, cisplatin; EMT, epithelial-mesenchymal transition; SSB/DSB, single/double strand breaks; FA, Fanconi Anemia pathway; ROS, reactive oxygen species; Cyto.C, Cytochrome C. The Figure created with BioRender.com.
Paper: Breathing New Life into the Mechanisms of Platinum Resistance in Lung Adenocarcinoma. Alvaro Gonzalez-Rajal, et al. Front Cell Dev Biol. 2020;8:305. PMC7225257, F1
Pathway figure: Recent mechanisms of resistance identified in lung adenocarcinoma
